A glycan

[Properties]
  Mass: 1365.3
  Composition: (Gal)3 (Glc)1 (GlcNAc)2 (LFuc)2

This glycan is Difucosyllacto-N-hexaose-a.
KEGG glycan G01889
Also called: DFLNHa; (Gal)3 (Glc)1 (GlcNAc)2 (LFuc)2

[Cross-references]
  CCSD
  :
  1557
  4598
  5024
  28862
  29226
  GlyTouCan:
  G42436GS
  JCGGDB:
  JCGG-STR009047

[References]
  Chaturvedi P et al. Fucosylated human milk oligosaccharides vary between individuals and over the course of lactation. Glycobiology 11:365-72 (2001) PMID:11425797
